Relations of Homo sapiens PCNX4 in Comparative Toxicogenomics Database, through Pathway Commons

PCNX4 is affected by Copper [PMID 24690739]; all-trans-retinoic acid [PMID 33167477]; benzo[a]pyrene [PMID 27901495]; bisphenol A [PMID 29275510]; bortezomib [PMID 20977926]; copper(II) sulfate [PMID 19549813]; cyclosporin A [PMID 27989131]; dicrotophos [PMID 28302478]; disulfiram [PMID 24690739]; doxorubicin [PMID 29803840]; nickel atom [PMID 23195993]; paraoxon [PMID 24413757]; quercetin [PMID 21632981]; trichostatin A [PMID 28542535]; tris(2-butoxyethyl) phosphate [PMID 29024780]; valproic acid [PMID 23179753, 25979313].